Reaction: 3 NADPH + 3 O2 + syn-Stemod-13(17)-ene <-> 4 H2O + 3 NADP+ + syn-Stemoden-19-oate (SABIO-RK)
MetaNetX Reaction: MNXR172247

Oryza sativa: 9beta-pimara-7,15-diene oxidase (EC 1.14.14.111), CYP99A3 (Q0JF01). Source: CYP99A3: functional identification of a diterpene oxidase from the momilactone biosynthetic gene cluster in rice (PMID 21175892).
  - O2 + syn-Stemod-13(17)-ene + NADPH => H2O + syn-Stemoden-19-oate + NADP+; recombinant; pH 8; Km(syn-Stemod-13(17)-ene) 9e-06 ± 4e-06 M, kcat 49 ± 5 s^-1, concentration(syn-Stemod-13(17)-ene) 1e-06 to 0.00024 M, concentration(NADPH) 5e-05 M, kcat/Km(syn-Stemod-13(17)-ene) 5e+06 M^-1 s^-1, concentration(unknown compound) 1.65e-07 M